MNXR101674: menadione synthase

Reaction: 2 NADH (MNXM10) + 3 H(+) (MNXM1) + 1,4-dihydroxy-2-naphthoate (MNXM552) = menadione (MNXM2397) + 2 NAD(+) (MNXM8) + 2 H2O (WATER)
Mass and charge balanced.
Compounds:
- NADH (MNXM10; chebi:57945), C21H27N7O14P2, charge -2, SMILES NC(=O)C1=CN([C@@H]2O[C@H](COP(=O)([O-])OP(=O)([O-])OC[C@H]3O[C@@H](N4C=NC5=C4N=CN=C5N)[C@H](O)[C@@H]3O)[C@@H](O)[C@H]2O)C=CC1
- H(+) (MNXM1; mnx:PROTON), H, charge 1, SMILES [H+]
- 1,4-dihydroxy-2-naphthoate (MNXM552; chebi:11173), C11H7O4, charge -1, SMILES O=C([O-])C1=C(O)C2=C(C=CC=C2)C(O)=C1
- menadione (MNXM2397; chebi:28869), C11H8O2, charge 0, SMILES CC1=CC(=O)C2=CC=CC=C2C1=O
- NAD(+) (MNXM8; chebi:57540), C21H26N7O14P2, charge -1, SMILES NC(=O)C1=CC=C[N+]([C@@H]2O[C@H](COP(=O)([O-])OP(=O)([O-])OC[C@H]3O[C@@H](N4C=NC5=C4N=CN=C5N)[C@H](O)[C@@H]3O)[C@@H](O)[C@H]2O)=C1
- H2O (WATER; mnx:WATER), H2O, charge 0, SMILES [H]O[H]

The same reaction in each source database:
- BiGG MNDNS2: 2 H2O H2O + 2 Nicotinamide adenine dinucleotide + Menadione = 1,4-Dihydroxy-2-naphthoate + 3 H+ + 2 Nicotinamide adenine dinucleotide - reduced
- ModelSEED rxn10844 (menadione synthase; MNDNS2): 2 NADH + 3 H+ + 1-4-Dihydroxy-2-naphthoate = 2 H2O + 2 NAD + Menadione
